Organism: Homo sapiens
Location: Golgi apparatus
General function: Involved in GTP binding
Specific function: GTP-binding protein that functions as an allosteric activator of the cholera toxin catalytic subunit, an ADP- ribosyltransferase. Involved in protein trafficking; may modulate vesicle budding and uncoating within the Golgi apparatus
Domains: Arf (PF00025)

Associated metabolites:
Guanosine triphosphate

Gene Ontology:
Component: cell part; intracellular
Function: gtp binding; guanyl ribonucleotide binding; guanyl nucleotide binding; purine nucleotide binding; nucleotide binding; binding
Process: signal transduction; small gtpase mediated signal transduction; intracellular signal transduction; biological regulation; regulation of biological process; regulation of cellular process

References:
PMID 14702039, PMID 15489334, PMID 1899243, PMID 2107548, PMID 10524252

Protein: ADP-ribosylation factor 4 (gene ARF4, UniProt P18085, HMDBP08302, locus 3p21.2-p21.1)